Organism: Homo sapiens

Subunits
Nuclear factor NF-kappa-B p105 subunit (NFKB1, UniProt P19838). NF-kappa-B is a pleiotropic transcription factor present in almost all cell types and is the endpoint of a series of signal transduction events that are initiated by a vast array of stimuli related to many biological processes such as inflammation, immunity, differentiation, cell growth, tumorigenesis and apoptosis. NF-kappa-B is a homo- or heterodimeric complex formed by the Rel-like domain-containing proteins RELA/p65, RELB, NFKB1/p105, NFKB1/p50, REL and NFKB2/p52 and the heterodimeric p65-p50 complex appears to be most abundant one. The dimers bind at kappa-B sites in the DNA of their target genes and the individual dimers have distinct preferences for different kappa-B sites that they can bind with distinguishable affinity and specificity. Different dimer combinations act as transcriptional activators or repressors, respectively. NF-kappa-B is controlled by various mechanisms of post-translational modification and subcellular compartmentalization as well as by interactions with other cofactors or corepressors. NF-kappa-B complexes are held in the cytoplasm in an inactive state complexed with members of the NF-kappa-B inhibitor (I-kappa-B) family. In a conventional activation pathway, I-kappa-B is phosphorylated by I-kappa-B kinases (IKKs) in response to different activators, subsequently degraded thus liberating the active NF-kappa-B complex which translocates to the nucleus. NF-kappa-B heterodimeric p65-p50 and RelB-p50 complexes are transcriptional activators. The NF-kappa-B p50-p50 homodimer is a transcriptional repressor, but can act as a transcriptional activator when associated with BCL3. NFKB1 appears to have dual functions such as cytoplasmic retention of attached NF-kappa-B proteins by p105 and generation of p50 by a cotranslational processing. The proteasome-mediated process ensures the production of both p50 and p105 and preserves their independent function, although processing of NFKB1/p105 also appears to occur post-translationally. p50 binds to the kappa-B consensus sequence 5'-GGRNNYYCC-3', located in the enhancer region of genes involved in immune response and acute phase reactions. In a complex with MAP3K8, NFKB1/p105 represses MAP3K8-induced MAPK signaling; active MAP3K8 is released by proteasome-dependent degradation of NFKB1/p105.
Nuclear factor NF-kappa-B p100 subunit (NFKB2, UniProt Q00653)
Transcription factor p65 (RELA, UniProt Q04206). NF-kappa-B is a pleiotropic transcription factor present in almost all cell types and is the endpoint of a series of signal transduction events that are initiated by a vast array of stimuli related to many biological processes such as inflammation, immunity, differentiation, cell growth, tumorigenesis and apoptosis. NF-kappa-B is a homo- or heterodimeric complex formed by the Rel-like domain-containing proteins RELA/p65, RELB, NFKB1/p105, NFKB1/p50, REL and NFKB2/p52 and the heterodimeric p65-p50 complex appears to be most abundant one. The dimers bind at kappa-B sites in the DNA of their target genes and the individual dimers have distinct preferences for different kappa-B sites that they can bind with distinguishable affinity and specificity. Different dimer combinations act as transcriptional activators or repressors, respectively. NF-kappa-B is controlled by various mechanisms of post-translational modification and subcellular compartmentalization as well as by interactions with other cofactors or corepressors. NF-kappa-B complexes are held in the cytoplasm in an inactive state complexed with members of the NF-kappa-B inhibitor (I-kappa-B) family. In a conventional activation pathway, I-kappa-B is phosphorylated by I-kappa-B kinases (IKKs) in response to different activators, subsequently degraded thus liberating the active NF-kappa-B complex which translocates to the nucleus. NF-kappa-B heterodimeric p65-p50 and p65-c-Rel complexes are transcriptional activators. The NF-kappa-B p65-p65 complex appears to be involved in invasin-mediated activation of IL-8 expression. The inhibitory effect of I-kappa-B upon NF-kappa-B the cytoplasm is exerted primarily through the interaction with p65. p65 shows a weak DNA-binding site which could contribute directly to DNA binding in the NF-kappa-B complex. Associates with chromatin at the NF-kappa-B promoter region via association with DDX1. Essential for cytokine gene expression in T-cells (PubMed:15790681).
Transcription factor RelB (RELB, UniProt Q01201). NF-kappa-B is a pleiotropic transcription factor which is present in almost all cell types and is involved in many biological processed such as inflammation, immunity, differentiation, cell growth, tumorigenesis and apoptosis. NF-kappa-B is a homo- or heterodimeric complex formed by the Rel-like domain-containing proteins RELA/p65, RELB, NFKB1/p105, NFKB1/p50, REL and NFKB2/p52. The dimers bind at kappa-B sites in the DNA of their target genes and the individual dimers have distinct preferences for different kappa-B sites that they can bind with distinguishable affinity and specificity. Different dimer combinations act as transcriptional activators or repressors, respectively. NF-kappa-B is controlled by various mechanisms of post-translational modification and subcellular compartmentalization as well as by interactions with other cofactors or corepressors. NF-kappa-B complexes are held in the cytoplasm in an inactive state complexed with members of the NF-kappa-B inhibitor (I-kappa-B) family. In a conventional activation pathway, I-kappa-B is phosphorylated by I-kappa-B kinases (IKKs) in response to different activators, subsequently degraded thus liberating the active NF-kappa-B complex which translocates to the nucleus. NF-kappa-B heterodimeric RelB-p50 and RelB-p52 complexes are transcriptional activators. RELB neither associates with DNA nor with RELA/p65 or REL. Stimulates promoter activity in the presence of NFKB2/p49. As a member of the NUPR1/RELB/IER3 survival pathway, may provide pancreatic ductal adenocarcinoma with remarkable resistance to cell stress, such as starvation or gemcitabine treatment. Regulates the circadian clock by repressing the transcriptional activator activity of the CLOCK-ARNTL/BMAL1 heterodimer in a CRY1/CRY2 independent manner. Increased repression of the heterodimer is seen in the presence of NFKB2/p52.

Enzyme or complex: NFKB1-NFKB2-RELA-RELB complex